Proposed mechanism of anti-tumor effects of DUSP26
Decreased DUSP26 Expression Promotes Malignant Behavior in Glioblastoma Cells via Deregulation of MAPK and Akt Signaling Pathway. Jiajia Chen, et al. Front Oncol. 2021;11:622826. PMC7947697, F8

Schematic diagram of proposed mechanism of anti-tumor effects of DUSP26. DUSP26 exerts the anti-tumor effect via inhibiting proliferation, migration, and senescence of tumor cells, and by promoting cell apoptosis. DUSP26-YAP/ERK, DUSP26-Akt/AMPK, DUSP26-p38/STAT1 signaling axis are involved in regulating tumor cell proliferation/migration, apoptosis, and senescence, respectively.

Automatic matches of the figure's words to Homo sapiens gene names (unchecked): DUSP26, DUSP28, YAP1, EPHB2, MAPK1, MAPK3, AKT1, AKT2, AKT3, PRKAA1, PRKAA2, PRKAB1, PRKAB2, PRKAG1, PRKAG2, PRKAG3, STAT1
